hexadecanoyl-9-ene-CoA (cpd16808) in ModelSEED biochemistry

Formed in:
- ATP + CoA + H+ + hexadecanoyl-9-ene-acid <=> PPi + AMP + hexadecanoyl-9-ene-CoA (rxn12924)
- O2 + 2 H+ + Palmitoyl-CoA <=> 2 H2O + hexadecanoyl-9-ene-CoA (rxn13042)
Consumed in:
- 0.18873 Palmitoyl-CoA + 0.02997 Lauroyl-CoA + 0.053571 Myristoyl-CoA + 0.031552 Decanoyl-CoA + 0.47654 hexadecanoyl-9-ene-CoA + 0.12368 octadecanoyl-9-ene-CoA + 0.077912 octadecanoyl-CoA + 0.018042 tetradecanoyl-9-ene-CoA <=> CoA + acyl-acid (rxn13048)
- 0.15423 Palmitoyl-CoA + 0.008277 Lauroyl-CoA + 0.019114 Myristoyl-CoA + 0.00829 Decanoyl-CoA + 0.60495 hexadecanoyl-9-ene-CoA + 0.1619 octadecanoyl-9-ene-CoA + 0.037531 octadecanoyl-CoA + 0.005707 tetradecanoyl-9-ene-CoA <=> Acyl-CoA (rxn13049)
- O2 + hexadecanoyl-9-ene-CoA <=> H2O2 + trans-2-C161-CoA (rxn13070)